TGF-beta
Organism: Homo sapiens
Source: UniProt family, family

Members (37):
1. AMH, ARTN, BMP10, BMP15, BMP2, BMP3, BMP4, BMP5, BMP6, BMP7, BMP8A, BMP8B, GDF1, GDF10, GDF11, GDF15, GDF2, GDF3, GDF5, GDF6, GDF7, GDF9, GDNF, INHA, INHBA, INHBB, INHBC, INHBE, LEFTY1, LEFTY2, MSTN, NODAL, NRTN, PSPN, TGFB1, TGFB2, TGFB3